Regulon: MetR regulon
Organism: Shewanella loihica PV-4
Source: RegPrecise 3
Regulator type: Transcription factor
Regulation mode: activator (repressor)
Size: 6 genes in 5 operons
Method: comparative genomics reconstruction; positions are relative to the first gene's start codon
Biological process: Methionine biosynthesis
Effector: Homocysteine
Regulator family: LysR
Regulator locus tag: Shew_2987
Regulog: MetR - Shewanellaceae

Regulated operons:
Operon glyA
  Site: ATGAACATTTCTCAG at -122 (score 4)
  glyA (Shew_1185): Serine hydroxymethyltransferase (EC 2.1.2.1)
Operon metE
  Sites: ATGAATTTGGCTCAT at -189 (score 4.6); GTGAAATCAATTCGA at -167 (score 4.4)
  metE (Shew_2986): 5-methyltetrahydropteroyltriglutamate--homocysteine methyltransferase (EC 2.1.1.14)
Operon luxS
  Site: TTGAGCTAAGTTCAC at -153 (score 4.5)
  luxS (Shew_2882): S-ribosylhomocysteine lyase (EC 4.4.1.21) / Autoinducer-2 production protein LuxS
Operon metR
  Sites: ATGAGAGAAATTCAT at -178 (score 4.6); TCGAATTGATTTCAC at -48 (score 4.4); ATGAGCCAAATTCAT at -26 (score 4.6)
  metR (Shew_2987): Homocysteine-responsive transcriptional regulator of methionine metabolism, LysR family
Operon ilvI-ilvH
  Site: GTGAGTTTTGCTCAA at -221 (score 4.2)
  ilvI (Shew_1776): Acetolactate synthase large subunit (EC 2.2.1.6)
  ilvH (Shew_1775): Acetolactate synthase small subunit (EC 2.2.1.6)
